MNXR156104: 3 hydroxyacyl CoA dehydratase 3 hydroxy 7Z hexadecenyl CoA

Reaction: S 3 hydroxy 7Z hexadecenyl CoA = Trans cis hexadeca 2 7 dienoyl CoA + H2O
Not balanced or not checked.
Compounds:
- S 3 hydroxy 7Z hexadecenyl CoA (MNXM1091801; biggM:3hhdd7coa)
- Trans cis hexadeca 2 7 dienoyl CoA (MNXM1093137; biggM:hdd7_2_coa)
- H2O (WATER; mnx:WATER), H2O, charge 0, SMILES [H]O[H]

The same reaction in each source database:
- BiGG ECOAH30 (3 hydroxyacyl CoA dehydratase 3 hydroxy 7Z hexadecenyl CoA): H2O H2O + Trans cis hexadeca 2 7 dienoyl CoA = S  3 hydroxy  7Z  hexadecenyl CoA
